PAM1 (SGD:S000002659)
GO-CAM causal activity model. Organism: Saccharomyces cerevisiae S288C.

Annotated activities:
- PAM1 acts in pseudohyphal growth [PMID 8106383]
- PAM1 has no recorded molecular function [GO_REF:0000015]
Other statements:
- PAM1 (located in cellular bud neck) [PMID 14562095]
- PAM1 (located in cellular bud) [PMID 14562095]